Complex: GRIN2A-PDE3B complex
Species: Homo sapiens
Database: CORUM
Description: PDE3B, one of several enzymes which hydrolyze cAMP and cGMP, is expressed in cells of importance for the regulation of energy homeostasis, including adipocytes, hepatocytes, hypothalamic cells and beta cells. It has been shown, using PDE3 inhibitors and gene targeting approaches in cells and animals, that altered levels of PDE3B result in a number of changes in the regulation of glucose and lipid metabolism and in overall energy homeostasis (PMID: 22001403). PDE3B was found to interact with the NMDA receptor GRIN2A (PMID: 33961781).
Functions: 3',5'-cGMP-inhibited cyclic-nucleotide phosphodiesterase activity; NMDA glutamate receptor activity; energy homeostasis
Disease: NMDA receptors has been implicated in many diseases and injuries including stroke, Parkinson’s disease, Huntington’s disease and schizophrenia (PMID: 26919761).
Drugs: Cilostazol (Pletal), a drug for relief of symptoms of intermittent claudication, potently inhibits cyclic nucleotide phosphodiesterase type 3 (PDE3) and moderately inhibits adenosine uptake. It elevates extracellular adenosine concentration, by inhibiting adenosine uptake, and combines with PDE3 inhibition to augment inhibition of platelet aggregation and vasodilation while attenuating positive chronotropic and inotropic effects on the heart. In the presence of exogenous adenosine, the combination of cilostazol and dipyridamole synergistically increased intra-platelet cAMP. In whole blood, cilostazol and dipyridamole synergistically inhibited collagen- and ADP-induced platelet aggregation in vitro (PMID: 15243309). Both memantine and ketamine inhibit NMDARs by occupying the NMDAR's ion channel and occluding current flow. Both drugs are open channel blockers: when the channel is closed, the drugs have little or no ability to enter an unblocked channel or to unbind after blocking the channel. Both drugs exhibit voltage dependence, entering the channel more quickly, leaving the channel more slowly, and inhibiting more effectively as a cell's membrane potential is hyperpolarized (PMID: 25462293).
Cell line: HEK293 cells
Purification: far western blotting; mass spectrometry studies of complexes; flag tag
Reference: PMID 33961781

Subunits (2):
- GRIN2A (glutamate ionotropic receptor NMDA type subunit 2A): Glutamate receptor ionotropic, NMDA 2A
- PDE3B (phosphodiesterase 3B): cGMP-inhibited 3',5'-cyclic phosphodiesterase 3B
